Intracellular signaling pathways of CAP, SNS, and HPA axis for anti-inflammatory responses
Sepsis-associated encephalopathy: a vicious cycle of immunosuppression. Chao Ren, et al. J Neuroinflammation. 2020;17:14. PMC6953314, F3

Intracellular signaling pathways of CAP, SNS, and HPA axis for anti-inflammatory responses. Acetylcholine (Ach) can be released from the terminal efferent vagus nerve and further interacts with α7 nicotinic acetylcholine receptor (α7nAChR) on immune cells. Activation of α7nAChR triggers multiple intracellular signaling pathways, including promoting phosphorylation of Janus kinase 2 (JAK2)-signal transducer and activator of transcription 3 (STAT3) pathway, inhibiting Toll-like receptor (TLR)4-myeloid differentiation factor 88 (MyD88)-interleukin-1 receptor-associated kinase (IRAK) cascade as well as declining release of mitochondrial DNA, which contribute to suppression of proinflammatory phenotypes by disturbing activation of nuclear factor-κB (NF-κB) and inflammasomes. The interaction between glucocorticoids and glucocorticoid receptors (GRs) is capable of inhibiting production of proinflammatory cytokines by downregulating NF-κB activity and disturbing c-jun amino-terminal kinase (JNK) cascade after Toll-like receptor (TLR)7 and TLR8 stimulation. Activation of β2-adrenergic receptor with norepinephrine promotes the expression of cyclic AMP (cAMP) and activation of protein kinase A (PKA), which results in decreased production of proinflammatory cytokines by suppressing translocation of NF-κB. It also increases expression of fibroblast growth factor 21 (FGF21) which further suppresses NF-κB activation by promoting activation of extracellular signal regulated kinase (ERK) 1/2-STAT3 cascades in an autocrine manner

Candidate Homo sapiens genes, from OCR of the figure and alias matching: TLR7, TLR4, MYD88, IRAK4, JAK2, IRAK2, TRAF6, STAT3, FGF21
Candidate Mus musculus genes, from OCR of the figure and alias matching: Tlr7, Tlr4, Myd88, Irak4, Jak2, Irak2, Traf6, Stat3, Fgf21
